Network: Shigella IcsB to ITGA/B-FAK-RAC signaling pathway
KEGG network element N01077, Homo sapiens
Type: Pathogen

Definition
IcsB -| RAC1

Steps
1. IcsB (icsB) inhibits RAC1.

Perturbants
* K13790 (IcsB)  icsB; virulence protein IcsB

Genes
* RAC1; Rac family small GTPase 1 (GeneID 5879)

Network maps
* Shigella (nt06182)

Pathways
* Shigellosis (hsa05131)

Diseases
* Shigellosis (H00299)

References
* Liu W et al. N(epsilon)-fatty acylation of multiple membrane-associated proteins by Shigella IcsB effector to modulate host function. Nat Microbiol 3:996-1009 (2018) doi:10.1038/s41564-018-0215-6
